Organism: Corynebacterium urealyticum (strain ATCC 43042 / DSM 7109)

Sub-pathway: L-valine from pyruvate
Step 2 of 4: Ketol-acid reductoisomerase (NADP(+)), gene ilvC (cu0755), UniProt B1VG26, EC 1.1.1.86
  (2R)-2,3-dihydroxy-3-methylbutanoate + NADP(+) = (2S)-2-acetolactate + NADPH + H(+) [RHEA:22068]
  (2R,3R)-2,3-dihydroxy-3-methylpentanoate + NADP(+) = (S)-2-ethyl-2-hydroxy-3-oxobutanoate + NADPH + H(+) [RHEA:13493]
  Cofactors: Mg(2+)
  Function: Involved in the biosynthesis of branched-chain amino acids (BCAA). Catalyzes an alkyl-migration followed by a ketol-acid reduction of (S)-2-acetolactate (S2AL) to yield (R)-2,3-dihydroxy-isovalerate. In the isomerase reaction, S2AL is rearranged via a Mg-dependent methyl migration to produce 3-hydroxy-3-methyl-2-ketobutyrate (HMKB). In the reductase reaction, this 2-ketoacid undergoes a metal-dependent reduction by NADPH to yield (R)-2,3-dihydroxy-isovalerate.
  Evidence for the pathway: by sequence model

Pathway: L-valine biosynthesis (amino-acid biosynthesis) in Corynebacterium urealyticum (strain ATCC 43042 / DSM 7109).
